WP4724 (SBML model, repository egonw/lipidmaps-wp-curation)

Publication: PMID 20923771

This pathway is inspired by the Lipidmaps>Omega-9 and other fatty acids [https://lipidmaps.org/resources/pathways/vanted.php]. Omega-9 FAs (Fatty acids) are fats which can be obtained from diet, but also produced endogenously. These lipids are monounsaturated (indicating one double bonds in the lipid tail).The position of the double bond is counted from the tail end of the lipid chain. This pathway also indicated saturated fats (without a double bond), such as stearic acid, arachidic acid etc. This pathway was inferred from Mus musculus pathway [WP4351_106337.gpml] with a 80.0% conversion rate. New PW, homology converted
[Complex:cea0c] Empty element is invalid [Complex:b1cd3] Empty element is invalid [Complex:b256f] Empty element is invalid [Complex:bae16] Empty element is invalid [Complex:b19bb] Empty element is invalid [Complex:cf18f] Empty element is invalid


Species
- Stearic acid: symbol species_0; initial 0
- CoA(20:0): symbol species_1; initial 0
- ACSL1: symbol species_2; initial 0; Ensembl ENSG00000151726. Homology Mapping from Mus musculus to Homo sapiens: Original ID = L:14081
- ELOVL2: symbol species_3; initial 0; Ensembl ENSG00000197977. Homology Mapping from Mus musculus to Homo sapiens: Original ID = L:54326
- CoA(16:1(9Z)): symbol species_4; initial 0
- 24:1(15Z)): symbol species_5; initial 0. AKA cis-selacholeic acid
- FADS2: symbol species_6; initial 0; Ensembl ENSG00000134824. Homology Mapping from Mus musculus to Homo sapiens: Original ID = L:56473
- Palmitic acid: symbol species_7; initial 0
- CoA(24:0): symbol species_8; initial 0
- ELOVL3: symbol species_9; initial 0; Ensembl ENSG00000119915. Homology Mapping from Mus musculus to Homo sapiens: Original ID = L:12686
- CoA(22:1(13Z)): symbol species_10; initial 0
- FASN: symbol species_11; initial 0; Ensembl ENSG00000169710. Homology Mapping from Mus musculus to Homo sapiens: Original ID = L:14104
- CoA(20:2(8Z,11Z)): symbol species_12; initial 0
- Myristic acid: symbol species_13; initial 0
- ACSL4: symbol species_14; initial 0; Ensembl ENSG00000068366. Homology Mapping from Mus musculus to Homo sapiens: Original ID = L:50790
- ELOVL1: symbol species_15; initial 0; Ensembl ENSG00000066322. Homology Mapping from Mus musculus to Homo sapiens: Original ID = L:54325
- ACSL3: symbol species_16; initial 0; Ensembl ENSG00000123983. Homology Mapping from Mus musculus to Homo sapiens: Original ID = L:74205
- 20:3(5Z,8Z,11Z): symbol species_17; initial 0
- CoA(22:0): symbol species_18; initial 0
- Lignoceric acid: symbol species_19; initial 0
- 20:2(8Z,11Z): symbol species_20; initial 0
- CoA(20:3(5Z,8Z,11Z)): symbol species_21; initial 0
- ACOT2: symbol species_22; initial 0; Ensembl ENSG00000119673. Homology Mapping from Mus musculus to Homo sapiens: Original ID = L:171210
- cis-erucic acid: symbol species_23; initial 0; cas 112-86-7. AKA cis-selacholeic acid
- CoA(26:0): symbol species_24; initial 0
- hSCD1: symbol species_25; initial 0; UniProt O00767 SCD. No homologues found for original id L:20250 (Scd2) Human ortholog is SCD, which had mouse orthologs Scd2 and Scd4. "SCD catalyzes the insertion of a cis double bond at the delta-9 position into fatty acyl-CoA substrates including palmitoyl-CoA and stearoyl-CoA" Source:[https://www.uniprot.org/uniprot/O00767]. "predominantly expressed in liver" [PMID:15610069].
- Acot1: symbol species_26; initial 0. No homologues found for original id L:26897
- FADS1: symbol species_27; initial 0; Ensembl ENSG00000149485. Homology Mapping from Mus musculus to Homo sapiens: Original ID = L:76267
- CoA(16:0): symbol species_28; initial 0
- CoA(18:2(6Z,9Z)): symbol species_29; initial 0
- a6b2c: symbol species_30; initial 0
- ELOVL6: symbol species_31; initial 0; Ensembl ENSG00000170522. Homology Mapping from Mus musculus to Homo sapiens: Original ID = L:170439
- Behenic acid: symbol species_32; initial 0
- c21cb: symbol species_33; initial 0
- Cerotic acid: symbol species_34; initial 0
- Arachidic acid: symbol species_35; initial 0
- CoA(18:0): symbol species_36; initial 0
- ELOVL5: symbol species_37; initial 0; Ensembl ENSG00000012660. Homology Mapping from Mus musculus to Homo sapiens: Original ID = L:68801
- CoA(18:1(9Z)): symbol species_38; initial 0
- CoA(20:1(11Z)): symbol species_39; initial 0
- dc323: symbol species_40; initial 0
- Lauric acid: symbol species_41; initial 0
- 18:2(6Z,9Z): symbol species_42; initial 0
- Acot1: symbol species_43; initial 0. No homologues found for original id L:26897
- 16:1(9Z): symbol species_44; initial 0
- Oleic acid: symbol species_45; initial 0
- CoA(24:1(15Z)): symbol species_46; initial 0
- SCD5: symbol species_47; initial 0; UniProt Q86SK9 SCD5. AKA SCD2, hSCD2. Soucre: [https://www.uniprot.org/uniprot/Q86SK9]. "highly expressed in brain" [PMID:22745828]; "most abundantly expressed in pancreas and brain" [PMID:15610069], "transcripts from adult and foetal tissues exhibit different sizes because of alternative splicing in the non-coding region, suggesting that hSCD2 (aka SCD5, red.) expression is developmentally regulated." [PMID:15610069]

Reactions
1. id7022d7fe (biochemical reaction): CoA(20:1(11Z)) => CoA(22:1(13Z))
   catalyst: a6b2c
2. id53590b30 (biochemical reaction): CoA(20:0) => Arachidic acid
3. idf1bdcb43 (biochemical reaction): CoA(20:3(5Z,8Z,11Z)) => 20:3(5Z,8Z,11Z)
   catalyst: Acot1 (species_26)
4. ide8d150b2 (biochemical reaction): CoA(16:1(9Z)) => 16:1(9Z)
   catalyst: ACOT2
5. id324dad5c (biochemical reaction): CoA(18:2(6Z,9Z)) => 18:2(6Z,9Z)
6. ida5c6fa4c (biochemical reaction): CoA(22:1(13Z)) => CoA(24:1(15Z))
   catalyst: a6b2c
7. e119b (biochemical reaction): CoA(22:1(13Z)) => cis-erucic acid
8. id8da87a18 (biochemical reaction): Lauric acid => Myristic acid
   catalyst: FASN
9. idbe158483 (biochemical reaction): CoA(16:0) => CoA(18:0)
   catalyst: ELOVL6
10. iddeb85705 (biochemical reaction): CoA(22:0) => Behenic acid
11. id2c4707dd (biochemical reaction): CoA(24:0) => Lignoceric acid
12. id565ca71a (biochemical reaction): CoA(20:2(8Z,11Z)) => 20:2(8Z,11Z)
13. id56b210b1 (biochemical reaction): CoA(18:1(9Z)) => CoA(18:2(6Z,9Z))
   catalyst: FADS2
14. id1ee5a55c (biochemical reaction): CoA(20:0) => CoA(22:0)
   catalyst: ELOVL3
15. id20755215 (biochemical reaction): CoA(24:1(15Z)) => 24:1(15Z))
16. id32e4ff6a (biochemical reaction): CoA(18:0) => CoA(20:0)
   catalyst: ELOVL3
17. id7bd50cb7 (biochemical reaction): CoA(20:2(8Z,11Z)) => CoA(20:3(5Z,8Z,11Z))
   catalyst: FADS1
18. iddf79f2c3 (biochemical reaction): CoA(22:0) => CoA(24:0)
   catalyst: ELOVL1
19. id8cad3b21 (biochemical reaction): CoA(18:2(6Z,9Z)) => CoA(20:2(8Z,11Z))
   catalyst: a6b2c
20. id63903398 (biochemical reaction): CoA(24:0) => CoA(26:0)
   catalyst: ELOVL1
21. id77129dfb (biochemical reaction): CoA(16:0) => CoA(16:1(9Z))
   catalyst: SCD5
   rhea 36932, PMID 15610069
22. id605d64cc (biochemical reaction): CoA(18:1(9Z)) => CoA(20:1(11Z))
   catalyst: a6b2c
23. id20862bcb (biochemical reaction): CoA(26:0) => Cerotic acid
24. id78313134 (biochemical reaction): CoA(18:1(9Z)) => Oleic acid
25. id3b91fd0 (biochemical reaction): Palmitic acid => CoA(16:0)
   catalyst: c21cb
26. id11188542 (biochemical reaction): CoA(18:0) => CoA(18:1(9Z))
   catalyst: hSCD1
   rhea 19722
27. id5da5d3ea (biochemical reaction): CoA(18:0) => Stearic acid
28. id616835f1 (biochemical reaction): Myristic acid => Palmitic acid
   catalyst: FASN